Organism: Homo sapiens
Source: PhosphoSitePlus regulatory sites

Modified sites with a known effect (3):
- T264 phosphorylation: KESRLEDtQKHRVDF | domain p450 | function: protein degradation; ubiquitination | PMID 19095658; 22101235; 25451919
- S420 phosphorylation: KFLPERFsKKNKDNI | domain p450 | function: protein degradation; ubiquitination | PMID 19095658; 22101235; 25451919
- S478 phosphorylation: TQIPLKLsLGGLLQP | domain p450 | function: protein degradation; ubiquitination | PMID 19095658; 22101235; 25451919

Protein: CYP3A4 (cytochrome P450 family 3 subfamily A member 4)
Protein type: Cell surface; Cofactor and Vitamin Metabolism - retinol; EC 1.14.14.1; Lipid Metabolism - linoleic acid; Membrane protein, integral; Oxidoreductase; Xenobiotic Metabolism - drug metabolism - cytochrome P450; Xenobiotic Metabolism - drug metabolism - other enzymes; Xenobiotic Metabolism - metabolism by cytochrome P450
UniProt: P08684
